Level of organisation: Cellular
Cell type: neuron
Organ: respiratory tract
Component: process neuropeptide hormone activity (GO:0005184), object Neurokinin A (CHEBI:80311), action increased
Upstream events: Trigeminal nerve activation
Downstream events: Increased Respiratory irritability and Chronic Cough,

Name: Increased neurokinin A (NKA) by neuronal cells
Key event 1435, AOP-Wiki

Part of:
- Volatile Organic Chemicals Activate TRPA1 Receptor to Induce Sensory Pulmonary Irritation (AOP 196, as key event)